# Cytochrome c-type biogenesis protein CcmF (ccmF, b2196, UniProt P33927)

Organism: Escherichia coli K-12 MG1655
General function: cytochrome complex assembly
Specific function: Required for the biogenesis of c-type cytochromes. Possible subunit of a heme lyase.

## Gene Ontology
Function: cytochrome complex assembly; heme binding; heme transporter activity; integral component of membrane; plasma membrane